Organism: Homo sapiens

Complexes listed under this subunit:
1. [this subunit], FIP1L1 x2 [PDB; PDB:7k95, PDB:7zyh]

Subunit: CPSF4